AIM19 (SGD:S000001349)
GO-CAM causal activity model. Organism: Saccharomyces cerevisiae S288C.

Annotated activities:
- AIM19 has no recorded biological process [GO_REF:0000015]
- AIM19 has no recorded molecular function [GO_REF:0000015]
Other statements:
- AIM19 (located in mitochondrion) [PMID 16823961]